Drug group: Drugs for addictive disorder
KEGG drug group DG01718

Class:
  Other

Members:
  Drugs for nicotine dependence
  DG00994  Nicotine
  D03365  Nicotine (USP)  <JP/US>
  D05156  Nicotine bitartrate (USAN)
  D05157  Nicotine polacrilex (USP)
  DG00995  Varenicline
  D08669  Varenicline (INN)
  D06282  Varenicline tartrate (JAN/USAN)  <JP/US>
  Drugs for alcohol dependence
  DG00996  Acamprosate
  D07058  Acamprosate (INN)
  D02780  Acamprosate calcium (JAN/USAN)  <JP/US>
  DG00997  Naltrexone
  D05113  Naltrexone (USAN/INN)  <US>
  D02095  Naltrexone hydrochloride (USP)  <US>
  DG00998  Nalmefene
  D05111  Nalmefene (USAN/INN)
  D02104  Nalmefene hydrochloride
  D10812  Nalmefene hydrochloride hydrate (JAN)  <JP>
  DG01756  Ondelopran
  D10143  Ondelopran (USAN/INN)
  D10144  Ondelopran hydrochloride (USAN)
  D00123  Cyanamide (JP17)  <JP>
  D00131  Disulfiram (JP17/USP/INN)  <JP/US>
  D03288  Calcium carbimide (INN)
  Drugs for opioid dependence
  DG00820  Buprenorphine
  D07132  Buprenorphine (JAN/INN)  <JP/US>
  D00836  Buprenorphine hydrochloride (JP17/USP)  <JP/US>
  DG00999  Methadone
  D08195  Methadone (BAN)
  D02102  Methadone hydrochloride (JAN/USP)  <JP/US>
  DG01000  Levacetylmethadol
  D04716  Levomethadyl acetate (USAN); Levacetylmethadol (INN)
  D00840  Levomethadyl acetate hydrochloride (USAN)
  DG01001  Lofexidine
  D08141  Lofexidine (INN)
  D04765  Lofexidine hydrochloride (USAN)  <US>
  DG01002  Levomethadone
  D08121  Levomethadone (INN)
  D08122  Levomethadone hydrochloride
  DG01003  Diamorphine
  D07286  Diamorphine (BAN)
  D07810  Diacetylmorphine hydrochloride
  D10250  Buprenorphine and naloxone  <US>
  DG01151  Nalorphine
  D08247  Nalorphine (INN)
  D08248  Nalorphine hydrochloride (USP)
  DG01155  Naloxone
  D08249  Naloxone (INN)
  D01340  Naloxone hydrochloride (JP17/USP)  <JP/US>
  D11620  Naloxone hydrochloride dihydrate  <US>
